PHK group
Homo sapiens, Phospho.ELM

Substrates and sites (5):
- PHKG1 (phosphorylase kinase catalytic subunit gamma 1): S31 EPKEILGRGVSSVVRRCIHKP; S82 LKEVDILRKVSGHPNIIQLKD; PMID 7935360
- MAPT (microtubule associated protein tau): S237 AVVRTPPKSPSSAKSRLQTAP; S262 DLKNVKSKIGSTENLKHQPGG; S285 VQIINKKLDLSNVQSKCGSKD; S305 DNIKHVPGGGSVQIVYKPVDL; S352 EKLDFKDRVQSKIGSLDNITH; PMID 8999860
- PYGM (glycogen phosphorylase, muscle associated): S15 LSDQEKRKQISVRGLAGVENV; PMID 1140412
- PYGB (glycogen phosphorylase B): S15 LTDSEKRKQISVRGLAGLGDV; PMID 9362479
- PHKA1 (phosphorylase kinase regulatory subunit alpha 1): S972 LSGKEFGVERSVRPTDSNVSP; S985 PTDSNVSPAISIHEIGAVGAT; S1007 TERTGIMQLKSEIKQVEFRRL; S1018 EIKQVEFRRLSISAESQSPGT; PMID 10487978, 10937878
